SNRPG: pathway-derived functional interactions
Reactome functional interaction network. Organism: Homo sapiens.

- SNRPG acts on [catalysis, same complex, shared input] ACIN1, AQR, BCAS2, BUD13, BUD31, C9ORF78, CACTIN, CASC3, CCAR1, CCDC12, CDC40, CDC5L, CHERP, CRNKL1, CTNNBL1, CWC15, CWC22, CWC25, CWC27, CWF19L2, DDX41, DDX42, DDX46, DHX16, DHX35, DHX38, DHX8, DNAJC8, EIF4A3, FAM32A, FAM50A, GCFC2, GPATCH1, GPKOW, HSPA8, ISY1, LENG1, MAGOH, MAGOHB, MFAP1, NKAP, NSRP1, PHF5A, PLRG1, PNN, PPIE, PPIG, PPIL1, PPIL2, PPIL3, PPIL4, PPP1R8, PPWD1, PRCC, PRKRIP1, PRPF18, PRPF19, PRPF38A, PUF60, RBM17, RBM22, RBM5, RBM8A, RBMX2, RNF113A, RNPS1, SAP18, SDE2, SF3A1, SF3A2, SF3A3, SF3B1, SF3B2, SF3B3, SF3B4, SF3B5, SF3B6, SLU7, SMNDC1, SNIP1, SNRPA1, SNRPB2, SNRPN, SNW1, STEEP1, SYF2, TCERG1, TFIP11, U2SURP, UBL5, UPF3B, WBP4, WDR70, XAB2, YJU2, ZMAT2, ZNF830.
- SNRPG acts on and is acted on by [catalysis, same complex, shared input] DDX5, DHX15, DHX9, FUS, GTF2F1, GTF2F2, HNRNPA1, HNRNPA2B1, HNRNPA3, HNRNPC, HNRNPD, HNRNPF, HNRNPH1, HNRNPH2, HNRNPK, HNRNPL, HNRNPM, HNRNPR, HNRNPU, HTATSF1, LUC7L3, NCBP1, NCBP2, PCBP1, PCBP2, POLR2A, POLR2B, POLR2C, POLR2D, POLR2E, POLR2F, POLR2G, POLR2H, POLR2I, POLR2J, POLR2K, POLR2L, PQBP1, PRPF40A, PTBP1, RBM10, RBM25, RBM39, RBM7, RBMX, SF1, SNRNP70, SNRPA, SNRPB, SNRPC, SNRPD1, SNRPD2, SNRPD3, SNRPE, SNRPF, SRRM2, SRRT, SRSF1, SRSF10, SRSF11, SRSF12, SRSF2, SRSF3, SRSF4, SRSF5, SRSF6, SRSF7, SRSF8, SRSF9, SUGP1, TRA2B, U2AF1, U2AF1L4, U2AF2, WBP11, YBX1.
- SNRPG is acted on by [activation] AAAS, NDC1, NUP107, NUP133, NUP153, NUP155, NUP160, NUP188, NUP205, NUP210, NUP214, NUP35, NUP37, NUP42, NUP43, NUP50, NUP54, NUP58, NUP62, NUP85, NUP88, NUP93, NUP98, POM121, POM121C, RAE1, RANBP2, SEC13, SEH1L, TPR.
- SNRPG is acted on by [catalysis] CLNS1A, PRMT5, TGS1, WDR77.
- SNRPG is functionally linked, without direction, to [same complex, shared input] ALYREF, DDX20, DDX23, DDX39B, EFTUD2, GEMIN2, GEMIN4, GEMIN5, GEMIN6, GEMIN7, GEMIN8, IK, LSM2, LSM3, LSM4, LSM5, LSM6, LSM7, LSM8, MTREX, PDCD7, PPIH, PRP4K, PRPF3, PRPF31, PRPF4, PRPF6, PRPF8, RBM42, RNPC3, SART1, SLBP, SMN1, SMU1, SNRNP200, SNRNP25, SNRNP27, SNRNP35, SNRNP40, SNRNP48, SNU13, SNUPN, SRRM1, TXNL4A, USP39, ZCRB1, ZMAT5, ZRSR2.
- SNRPG is functionally linked, without direction, to [same complex] CD2BP2, CLP1, CPSF1, CPSF2, CPSF3, CPSF4, CPSF6, CPSF7, CSTF1, CSTF2, CSTF2T, CSTF3, ELAVL1, ELAVL2, FIP1L1, HNRNPA0, HNRNPUL1, LSM10, LSM11, NUDT21, PABPN1, PAPOLA, PCF11, SYMPK, WDR33, ZNF473.